3beta-hydroxy-Delta5-steroid dehydrogenase
EC 1.1.1.145
Class: Oxidoreductases > Acting on the CH-OH group of donors > With NAD+ or NADP+ as acceptor
Systematic name: 3beta-hydroxy-Delta5-steroid:NAD+ 3-oxidoreductase
Also called: progesterone reductase; Delta5-3beta-hydroxysteroid dehydrogenase; 3beta-hydroxy-5-ene steroid dehydrogenase; 3beta-hydroxy steroid dehydrogenase/isomerase; 3beta-hydroxy-Delta5-C27-steroid dehydrogenase/isomerase; 3beta-hydroxy-Delta5-C27-steroid oxidoreductase; 3beta-hydroxy-5-ene-steroid oxidoreductase; steroid-Delta5-3beta-ol dehydrogenase; 3beta-HSDH; 5-ene-3-beta-hydroxysteroid dehydrogenase; 3beta-hydroxy-5-ene-steroid dehydrogenase

Reaction:
- a 3beta-hydroxy-Delta5-steroid + NAD+ = a 3-oxo-Delta5-steroid + NADH + H+

Reactions in KEGG:
- Dehydroepiandrosterone + NAD+ <=> Androstenedione + NADH + H+ (R01837)
- Pregnenolone + NAD+ <=> Progesterone + NADH + H+ (R02216)
- Testosterone + H+ + NADH <=> Androstenediol + NAD+ (R02499)
- Cortisol + H+ + NADH <=> 11beta,17alpha,21-Trihydroxypregnenolone + NAD+ (R02840)
- 17alpha-Hydroxypregnenolone + NAD+ <=> 17alpha-Hydroxyprogesterone + NADH + H+ (R03327)
- 21-Hydroxypregnenolone + NAD+ <=> 11-Deoxycorticosterone + NADH + H+ (R04163)
- 16alpha-Hydroxyandrost-4-ene-3,17-dione + H+ + NADH <=> 16alpha-Hydroxydehydroepiandrosterone + NAD+ (R04678)
- 11-Deoxycortisol + H+ + NADH <=> 17alpha,21-Dihydroxypregnenolone + NAD+ (R04849)
- Cholesterol + NAD+ <=> Cholest-4-en-3-one + NADH + H+ (R09920)
- 3beta-Hydroxy-Delta5-steroid + NAD+ <=> 3-Oxo-Delta5-steroid + NADH + H+ (R03176)

Substrates:
- 3beta-hydroxy-Delta5-steroid; NAD+

Products:
- 3-oxo-Delta5-steroid; NADH; H+

Pathways:
- Steroid hormone biosynthesis (map00140)
- Steroid degradation (map00984)
- Metabolic pathways (map01100)
- Microbial metabolism in diverse environments (map01120)

Comment:
- This activity is found in several bifunctional enzymes that catalyse the oxidative conversion of Delta5-3-hydroxy steroids to a Delta4-3-oxo configuration. This conversion is carried out in two separate, sequential reactions; in the first reaction, which requires NAD+, the enzyme catalyses the dehydrogenation of the 3beta-hydroxy steroid to a 3-oxo intermediate. In the second reaction the reduced cosubstrate, which remains attached to the enzyme, activates the isomerization of the Delta5 form to a Delta4 form (cf. EC 5.3.3.1, steroid Delta-isomerase). Substrates include dehydroepiandrosterone (which is converted into androst-5-ene-3,17-dione), pregnenolone (converted to progesterone) and cholest-5-en-3-one, an intermediate of cholesterol degradation.

Orthologs:
- 3beta-hydroxy-Delta5-steroid dehydrogenase / steroid Delta-isomerase (HSD3B, K00070): human HSD3B1, HSD3B2
- Poxviridae/Iridoviridae 3beta-hydroxy-Delta5-steroid dehydrogenase / steroid Delta-isomerase (OPG174, K26407)
- 3beta-hydroxy-Delta5-steroid dehydrogenase / steroid Delta-isomerase (hsd, K16045)

History:
- EC 1.1.1.145 created 1972

References:
- Cheatum SG and Watten JC. Purification and properties of 3-beta-hydroxysteroid dehydrogenase and delta-5-3-ketosteroid isomerase from bovine corpora lutea. Biochim Biophys Acta 122:1-13 (1966) PMID:4226148
- KORITZ SB. THE CONVERSION OF PREGNENOLONE TO PROGESTERONE BY SMALL PARTICLES FROM RAT ADRENAL. Biochemistry 3:1098-102 (1964) PMID:14220672
- Neville AM et al. Delta5-3beta-Hydroxy steroid dehydrogenase activities of bovine adrenal cortex. Biochem J 107:20 (1968)
